Relations of Homo sapiens MRTFA in Comparative Toxicogenomics Database, through Pathway Commons
Gene-to-gene relations here were derived automatically, often by joining two papers through a shared chemical. They need not mean that one gene acts on the other.

MRTFA controls expression of ACTA2 [PMID 23517783].
MRTFA has its expression controlled by NOG [PMID 27188386].
MRTFA is affected by (+)-catechin [PMID 24763279]; 2,3,7,8-tetrachlorodibenzodioxine [PMID 27697457]; 4,4'-sulfonyldiphenol [PMID 31601247]; CGP 52608 [PMID 28238834]; FR900359 [PMID 37730182]; N(alpha)-methyl-L-tryptophan [PMID 31054353]; Resveratrol [PMID 23557933]; SB-202190 [PMID 31285260]; Tiron [PMID 23517783]; aflatoxin B1 [PMID 30157460]; all-trans-retinoic acid [PMID 23724009, 33167477]; benzo[a]pyrene [PMID 27901495, 30157460]; benzo[e]pyrene [PMID 30157460]; bisphenol A [PMID 31601247]; butanal [PMID 26079696]; cadmium atom [PMID 35301059]; caffeine [PMID 35688186]; cisplatin [PMID 27392435, 27594783]; copper(II) sulfate [PMID 19549813]; coumarin [PMID 35688186]; cyclosporin A [PMID 25562108]; cytochalasin D [PMID 23517783]; dicrotophos [PMID 28302478]; dioxygen [PMID 23517783]; disodium selenite [PMID 18175754].
MRTFA is affected by dorsomorphin [PMID 27188386]; doxorubicin [PMID 29803840]; entinostat [PMID 27188386]; formaldehyde [PMID 20655997]; fulvestrant [PMID 31601247]; gold molecular entity [PMID 34973136]; hexadecanoic acid [PMID 21393865]; hydrogen peroxide [PMID 20044591]; jaspamide [PMID 23517783]; methapyrilene [PMID 30157460]; methyl methanesulfonate [PMID 23649840]; ouabain [PMID 28795476]; paracetamol [PMID 22230336]; sunitinib [PMID 31533062]; urethane [PMID 28818685]; valproic acid [PMID 26272509, 27188386]; zoledronic acid [PMID 24714768].
MRTFA is in a complex with ACTA2; RORA.